Drug: Pegzilarginase (USAN/INN)
KEGG drug D11695
Also called: Pegzilarginase-nbln; Loargys (TN)

Properties
  Formula: C1554H2492N416O463S6. [C3H4O2(C2H4O)n]a
  Type: Enzyme replacement therapy product

Efficacy
  Antineoplastic, Enzyme replacement (arginase)

Diseases
  Hyperargininemia

Targets
  ARG1* [HSA_VAR:383v1]

Pathways of the targets
  Arginine biosynthesis (hsa00220)
  Arginine and proline metabolism (hsa00330)
  Biosynthesis of amino acids (hsa01230)

Networks
  Urea cycle (nt06010)

Classification
  Anatomical Therapeutic Chemical (ATC) classification > A ALIMENTARY TRACT AND METABOLISM > A16 OTHER ALIMENTARY TRACT AND METABOLISM PRODUCTS > A16A OTHER ALIMENTARY TRACT AND METABOLISM PRODUCTS > A16AB Enzymes > A16AB24 Pegzilarginase
  Target-based classification of drugs > Enzymes > Hydrolases (EC3) > Arginase > ARG1* [HSA_VAR:383v1]
  New drug approvals in the USA [br08319.html] > New molecular entities and new therapeutic biological products
  New drug approvals in Europe [br08329.html] > European public assessment reports (EPAR) authorised medicine
  New drug approvals in the USA, Europe and Japan [br08328.html] > Approval dates by FDA, EMA and PMDA
  Pharmacogenomic biomarkers [br08341.html] > Germline mutations in genetic disorder treatments

Comment
  Treatment of arginase 1 deficiency, treatment of cancer
  ATC code: A16AB24
  Product: D11695<US>

Cross-references
  CAS: 1659310-95-8
  PubChem: 405226561
